Sulfation biotransformation reaction
Organism: Homo sapiens. WikiPathways WP692.
Classified as: sulfonation conjugation pathway

Metabolism of xenobiotic compounds consists of phase I and a phase II biotransformation reactions, being compound modification and conjugation reactions respectively. In phase I biotransformation, the compound is modificated via oxidation, reduction, hydrolysis, or other minor reactions, to reveal a reactive group to which a conjugation molecule can react to. In phase II, a small conjugation molecule reacts with the phase I modified molecule, producing a much more water-soluble molecule that can be excreted more easily.
Sulfation is a phase II biotransformation reaction in which sulfate acts as a conjugation molecule and binds to a substrate via the catalysis of sulfotransferases. Sulfate is first combined with ATP molecules to form PAPS via the dual function enzymes PAPSS1 and PAPSS2 consisting of a sulfurylase domain and an APS kinase domain. From PAPS the sulfate group is transferred to the actual substrate via the action of sulfotransferases, resulting in a sulfated substrate and the sulfate-lacking PAP.

Proteins on this pathway have targeted assays available via the CPTAC Assay Portal.

Steps of the pathway (the order is not curated; it follows the arrows of the diagram):
1. Substrate -> Substrate sulfate (catalysed by Sulfotransferase)
2. ATP -> ADP
3. ATP -> PPi
4. Sulfate -> APS (catalysed by PAPSS2:PAPSS1 complex)
5. APS -> PAPS (catalysed by PAPSS2:PAPSS1 complex)
6. PAPS -> PAP
7. NADP+ -> NADPH (catalysed by G6PD)
8. NADPH -> NADP+
9. Glutathione (reduced) -> Glutathione (oxidized) (catalysed by GPX)
10. Glutathione (oxidized) -> Glutathione (reduced) (catalysed by GSR)
11. Glutathione (oxidized) -| Sulfotransferase (inhibited by PAPS)

Also drawn, without a connecting line: (SULT1E1, SULT1A1, SULT6B1, SULT4A1, SULT1A4, SULT1A2, SULT2A1, SULT1C3, SULT1A3 (SLX1A-SULT1A3), SULT1C4, SULT1C1 (SULT1C2), SULT1C2 (SULT1C4), SULT1B1, SULT2B1)

Gene products (17): SULT1E1, PAPSS2, SULT1A1, PAPSS1, G6PD, SULT6B1, SULT4A1, SULT1A4, SULT1A2, GSR, SULT2A1, SULT1C3, SLX1A-SULT1A3, SULT1C4, SULT1C2, SULT1B1, SULT2B1

Small molecules: Sulfate, ATP, Glutathione (reduced), PAPS, NADPH, Glutathione (oxidized), PPi, APS, PAP, NADP+, ADP

Diagram labels: modification of Cys83 in SULT1E1; PAPS synthesis (co-substrate); APS kinase; sulfurylase
References:
- Coughtrie MW (2002) Sulfation through the looking glass--recent advances in sulfotransferase research for the curious. Pharmacogenomics J. PMID 12439736
- Gamage N et al. (2006) Human sulfotransferases and their role in chemical metabolism. Toxicol Sci. PMID 16322073
- Coughtrie MW et al. (2001) Interactions between dietary chemicals and human sulfotransferases-molecular mechanisms and clinical significance. Drug Metab Dispos. PMID 11259344